Relations of Homo sapiens deoxycholate in Recon X, through Pathway Commons
These relations were computed from reaction records, so a cited paper may support only one of the underlying steps.

deoxycholate is produced from adenosine 5'-monophosphate [PMID 6639941]; cholate [PMID 11344576, 12393855]; deoxycholoyl-CoA(4-) [PMID 6639941]; lithocholate [PMID 11980911].
deoxycholate is used to produce adenosine 5'-monophosphate [PMID 6639941]; deoxycholoyl-CoA(4-) [PMID 6639941].
deoxycholate reacts with coenzyme A(4-) [PMID 6639941]; pectin [PMID 9808647, 12537466, 16925468].